Lipid IV(A) biosynthesis in Sulfurihydrogenibium sp. (strain YO3AOP1)

Class: Glycolipid biosynthesis

Sub-pathway: lipid IV(A) from (3R)-3-hydroxytetradecanoyl-[acyl-carrier-protein] and UDP-N-acetyl-alpha-D-glucosamine
Step 1 of 6: Acyl-[acyl-carrier-protein]--UDP-N-acetylglucosamine O-acyltransferase, gene lpxA (SYO3AOP1_0372), UniProt B2V7U3, EC 2.3.1.129
  a (3R)-hydroxyacyl-[ACP] + UDP-N-acetyl-alpha-D-glucosamine = a UDP-3-O-[(3R)-3-hydroxyacyl]-N-acetyl-alpha-D-glucosamine + holo-[ACP] [RHEA:67812]
  Location: Cytoplasm
  Function: Involved in the biosynthesis of lipid A, a phosphorylated glycolipid that anchors the lipopolysaccharide to the outer membrane of the cell.
  Evidence for the pathway: by sequence model
